# PLEKHA5, pleckstrin homology domain containing, family A member 5 (Homo sapiens)

Lipid-related gene in the LIPID MAPS Proteome Database (LMP001956). Gene ID 54477. UniProt Q9HAU0.

Synonyms: PEPP-2; PEPP2
Alternate names: pleckstrin homology domain-containing family A member 5; PH domain-containing family A member 5; phosphoinositol 3-phosphate-binding protein-2
Map Location: 12p12
Similarity: Contains 1 PH domain. {ECO
Similarity: Contains 2 WW domains. {ECO
Subcellular Location: Cytoplasm .
Tissue Specificity: Highly expressed in heart and kidney.
GO function: 1-phosphatidylinositol binding (NAS); phosphatidylinositol-3,5-bisphosphate binding (IEA); phosphatidylinositol-3-phosphate binding (IEA); phosphatidylinositol-4-phosphate binding (IEA); phosphatidylinositol-5-phosphate binding (IEA)
GO process: reproductive system development (IEA)
GO component: cytosol (IEA); membrane (IDA)
Domains: Pleckstrin homology domain; Pleckstrin homology-like domain; WW domain